Reaction: NADH + H+ + O2 + 3-Hydroxyphenylacetate <-> NAD+ + H2O + 3,4-Dihydroxyphenylacetate (SABIO-RK)